Curated chemical-gene interactions, Comparative Toxicogenomics Database
Organism: Caenorhabditis elegans

Effects on cell and tissue processes:
- the compound affects determination of adult lifespan (PMID 34338272)

Compound: 1,4-di-O-caffeoylquinic acid (MeSH C512731)
